Reaction: Androstenedione + NADPH + H+ + Oxygen <=> Testololactone + NADP+ + H2O
KEGG reaction R08205

Equation:
Androstenedione + NADPH + H+ + Oxygen <=> Testololactone + NADP+ + H2O

Compounds:
- H2O (C00001, H2O)
- NADPH (C00005, C21H30N7O17P3)
- NADP+ (C00006, C21H29N7O17P3)
- Oxygen (C00007, O2)
- H+ (C00080, H)
- Androstenedione (C00280, C19H26O2)
- Testololactone (C04676, C19H26O3)

Substrate-product pairs:
- NADPH / NADP+ (RC00001)
- Androstenedione / Testololactone (RC00605)

Enzymes:
- ketosteroid monooxygenase (EC 1.14.13.54)

Cross-references:
- RHEA: 19564
